An enzyme

Reaction
  2-dehydro-3-deoxy-D-gluconate = pyruvate + D-glyceraldehyde

Reactions in KEGG
  2-Dehydro-3-deoxy-D-galactonate <=> Pyruvate + D-Glyceraldehyde (R10616)
  2-Dehydro-3-deoxy-D-gluconate <=> D-Glyceraldehyde + Pyruvate (R08570)

Substrates
  2-dehydro-3-deoxy-D-gluconate

Products
  pyruvate; D-glyceraldehyde

Pathways
  Pentose phosphate pathway (map00030)
  Galactose metabolism (map00052)
  Metabolic pathways (map01100)
  Microbial metabolism in diverse environments (map01120)

This enzyme is 2-dehydro-3-deoxy-D-gluconate aldolase.
EC 4.1.2.51
Class: Lyases > Carbon-carbon lyases > Aldehyde-lyases
Systematic name: 2-dehydro-3-deoxy-D-gluconate D-glyceraldehyde-lyase (pyruvate-forming)
Also called: Pto1279 (gene name); KDGA; KDG-specific aldolase

Comment
  The enzyme from the archaeon Picrophilus torridus is involved in D-glucose and D-galactose catabolism via the nonphosphorylative variant of the Entner-Doudoroff pathway. In the direction of aldol synthesis the enzyme catalyses the formation of 2-dehydro-3-deoxy-D-gluconate and 2-dehydro-3-deoxy-D-galactonate at a similar ratio. It shows no activity with 2-dehydro-3-deoxy-D-gluconate 6-phosphate. cf. EC 4.1.2.14, 2-dehydro-3-deoxy-phosphogluconate aldolase.

Orthologs
  2-dehydro-3-deoxy-D-gluconate aldolase (kdgA, K18127)

History
  EC 4.1.2.51 created 2013

References
  Reher M et al. The nonphosphorylative Entner-Doudoroff pathway in the thermoacidophilic euryarchaeon Picrophilus torridus involves a novel 2-keto-3-deoxygluconate- specific aldolase. J Bacteriol 192:964-74 (2010) PMID:20023024
